Mammalian mTORC1-dependent ribosomal transcription
Transcriptional and Epigenetic Regulation by the Mechanistic Target of Rapamycin Complex 1 Pathway. R. Nicholas Laribee. J Mol Biol. 2018 Dec 7;430(24):4874-4890. PMC6289701, Figure. 2

Illustration of the Pol I and Pol III epigenetic and transcriptional regulators functioning downstream of mTORC1. A comprehensive model describing how Pol I and Pol III dependent rDNA transcription, as well as Pol II transcription of RP and Ribi genes, is coordinated in response to mTORC1 signaling remains to be developed. Note that only those ribosomal transcriptional and epigenetic regulators acting downstream of mTORC1 and that are outlined in the text are presented here.

Candidate Homo sapiens genes, from OCR of the figure and alias matching: SHPRH, POLI, MTOR, CHD4, MAF
